MNXR180440: Average DGTS Lipid

Reaction: 300 S-adenosyl-L-homocysteine + 200 CoA + 100 Diacylglyceryl-N,N,N-trimethylhomoserine + 100 phosphate = 400 S-adenosyl-L-methionine + 197 Carbon + 100 sn-glycerol 3-phosphate + 100 H2O
Not balanced or not checked.
Compounds:
- S-adenosyl-L-homocysteine (MNXM1102167; chebi:57856), C14H20N6O5S, charge 0, SMILES NC1=NC=NC2=C1N=CN2[C@@H]1O[C@H](CSCC[C@H]([NH3+])C(=O)[O-])[C@@H](O)[C@H]1O
- CoA (MNXM727276; chebi:57287), C21H32N7O16P3S, charge -4, SMILES CC(C)(COP(=O)([O-])OP(=O)([O-])OC[C@H]1O[C@@H](N2C=NC3=C2N=CN=C3N)[C@H](O)[C@@H]1OP(=O)([O-])[O-])[C@@H](O)C(=O)NCCC(=O)NCCS
- Diacylglyceryl-N,N,N-trimethylhomoserine (MNXM731650; chebi:81558), C12H19NO7*2, charge 0, SMILES [*]C(=O)OCC(COCCC(C(=O)[O-])[N+](C)(C)C)OC([*])=O
- phosphate (MNXM9; chebi:43474), HO4P, charge -2, SMILES [H]OP(=O)([O-])[O-]
- S-adenosyl-L-methionine (MNXM1363767; chebi:59789), C15H23N6O5S, charge 1, SMILES C[S+](CC[C@H]([NH3+])C(=O)[O-])C[C@H]1O[C@@H](N2C=NC3=C2N=CN=C3N)[C@H](O)[C@@H]1O
- Carbon (MNXM16525; keggC:C06265)
- sn-glycerol 3-phosphate (MNXM66; chebi:57597), C3H7O6P, charge -2, SMILES O=P([O-])([O-])OC[C@H](O)CO
- H2O (WATER; mnx:WATER), H2O, charge 0, SMILES [H]O[H]

The same reaction in each source database:
- ModelSEED rxn33929 (Average DGTS Lipid; JM_Cre_228): H2O + 4 S-Adenosyl-L-methionine + Glycerol-3-phosphate + 1.97 C = Phosphate + 2 CoA + 3 S-Adenosyl-homocysteine + Diacylglyceryl-N,N,N-trimethylhomoserine
